1-phosphatidyl-myo-inositol 2-mannose (cpd21785) in ModelSEED biochemistry

formula C17H26O18PR2, charge -1; SMILES *C(=O)OC[C@H](COP(=O)([O-])O[C@H]1[C@H](O)[C@@H](O)[C@H](O)[C@@H](O)[C@H]1O[C@H]1O[C@H](CO)[C@@H](O)[C@H](O)[C@@H]1O)OC(*)=O

Synonyms: 1-PHOSPHATIDYL-MYO-INOSITOL-2-MANNOSE; PIM1; a 1,2-diacyl-sn-glycero-3-phospho-[alpha-D-mannopyranosyl-(1<->6)-D-myo-inositol]; a 2-O-(alpha-D-mannosyl)-1-phosphatidyl-1D-myo-inositol

MetaCyc 1-PHOSPHATIDYL-MYO-INOSITOL-2-MANNOSE; ChEBI 87673

Formed in:
- GDP-mannose + Phosphatidylinositol <=> GDP + H+ + 1-phosphatidyl-myo-inositol 2-mannose (rxn17608, EC 2.4.1.57)
- GDP-mannose + L-1-phosphatidyl-inositols <=> GDP + H+ + 1-phosphatidyl-myo-inositol 2-mannose (rxn40686, EC 2.4.1.345)
Consumed in:
- GDP-mannose + 1-phosphatidyl-myo-inositol 2-mannose <=> GDP + H+ + CPD-19886 (rxn43234, EC 2.4.1.346)
- 1-phosphatidyl-myo-inositol 2-mannose + ACYL-COA <=> CoA + Phosphatidyl-myo-inositol-6-acyl-mannose (rxn45478, EC 2.3.1.265)
- 1-phosphatidyl-myo-inositol 2-mannose + an acyl-CoA <=> CoA + a 1,2-diacyl-sn-glycero-3-phospho-[alpha-D-6-acyl-mannopyranosyl-(1<->6)-D-myo-inositol] (rxn52464)